Environmental Pollutants
Ursus maritimus, Comparative Toxicogenomics Database, MeSH D004785

Interactions in context:
- Environmental Pollutants inhibits the reaction [[1-Methyl-3-isobutylxanthine co-treated with INS protein co-treated with Dexamethasone] results in increased expression of FABP4 mRNA] (PMID 27602593)
- Environmental Pollutants inhibits the reaction [[1-Methyl-3-isobutylxanthine co-treated with INS protein co-treated with Dexamethasone] results in increased expression of PPARG mRNA] (PMID 27602593)

Effects on cell and tissue processes:
- Environmental Pollutants results in increased positive regulation of sequestering of triglyceride, in Adipocytes, Cells, Cultured (PMID 27602593)
